Uncharacterized protein YcjX (ycjX, b1321, UniProt P76046)

Organism: Escherichia coli K-12 MG1655
EC: 3.6.5.2
General function: ATP binding

Gene Ontology
Function: ATP binding